Reaction: (1S,3R)-3-(2,2-dichlorovinyl)-2,2-dimethylcyclopropanecarboxylate + H(+) + (3-phenoxyphenyl)methanol = (-)-trans-permethrin + H2O
Mass and charge balanced.

The same reaction in each source database:
- KEGG: trans-Permethrin + H2O <=> (3-Phenoxyphenyl)methanol + (1S,3R)-3-(2,2-Dichloroethenyl)-2,2-dimethylcyclopropanecarboxylate
- MetaCyc: trans-permethrin + H2O => H+ + (3-phenoxyphenyl)methanol + (1S,3R)-3-(2,2-dichloroethenyl)-2,2-dimethylcyclopropanecarboxlate
- Rhea: (-)-trans-permethrin + H2O = (3-phenoxyphenyl)methanol + (1S,3R)-3-(2,2-dichlorovinyl)-2,2-dimethylcyclopropanecarboxylate + H(+)
- ModelSEED: H2O + trans-Permethrin = H+ + (3-Phenoxyphenyl)methanol + (1S,3R)-3-(2,2-Dichloroethenyl)-2,2-dimethylcyclopropanecarboxylate

Names: trans-permethrin acylhydrolase; trans-Permethrin acylhydrolase; EstP; PytH; R09724; permethrinase; pyrethroid hydrolase; pyrethroid-cleaving enzyme; pyrethroid-ester hydrolase; pyrethroid-hydrolysing esterase; pyrethroid-hydrolyzing carboxylesterase; pyrethroid-hydrolyzing esterase; pyrethroid-selective esterase
EC numbers: 3.1.1.88 (pyrethroid hydrolase)
Source identifiers: KEGG R09724, MetaCyc RXN-12167, Rhea 30283, ModelSEED rxn16572
MetaNetX MNXR191368
